Pathway: L-arginine biosynthesis
Organism: Shewanella baltica (strain OS185)

Class: Amino-acid biosynthesis

Regulator: Arginine repressor, gene argR (Shew185_3686), UniProt A6WSM2
  Location: Cytoplasm
  Function: Regulates arginine biosynthesis genes.

Sub-pathway: L-arginine from L-ornithine and carbamoyl phosphate
Step 2 of 3: Argininosuccinate synthase, gene argG (Shew185_4092), UniProt A6WTS0, EC 6.3.4.5
  L-citrulline + L-aspartate + ATP = 2-(N(omega)-L-arginino)succinate + AMP + diphosphate + H(+) [RHEA:10932]
  Location: Cytoplasm
  Evidence for the pathway: by sequence model
Step 3 of 3: Argininosuccinate lyase, gene argH (Shew185_4091), UniProt A6WTR9, EC 4.3.2.1
  2-(N(omega)-L-arginino)succinate = fumarate + L-arginine [RHEA:24020]
  Location: Cytoplasm
  Evidence for the pathway: by sequence model

Sub-pathway: N(2)-acetyl-L-ornithine from L-glutamate
Step 2 of 4: Acetylglutamate kinase, gene argB (Shew185_4094), UniProt A6WTS2, EC 2.7.2.8
  N-acetyl-L-glutamate + ATP = N-acetyl-L-glutamyl 5-phosphate + ADP [RHEA:14629]
  Location: Cytoplasm
  Evidence for the pathway: by sequence model
Step 3 of 4: N-acetyl-gamma-glutamyl-phosphate reductase, gene argC (Shew185_4095), UniProt A6WTS3, EC 1.2.1.38
  N-acetyl-L-glutamate 5-semialdehyde + phosphate + NADP(+) = N-acetyl-L-glutamyl 5-phosphate + NADPH + H(+) [RHEA:21588]
  Location: Cytoplasm
  Function: Catalyzes the NADPH-dependent reduction of N-acetyl-5-glutamyl phosphate to yield N-acetyl-L-glutamate 5-semialdehyde.
  Evidence for the pathway: by sequence model
